Pathway: L-leucine biosynthesis
Organism: Brucella abortus biovar 1 (strain 9-941)

Class: Amino-acid biosynthesis

Sub-pathway: L-leucine from 3-methyl-2-oxobutanoate
Step 2 of 4: 3-isopropylmalate dehydratase large subunit, gene leuC (BruAb1_1882), UniProt Q57AZ0, EC 4.2.1.33
  (2R,3S)-3-isopropylmalate = (2S)-2-isopropylmalate [RHEA:32287]
  Cofactors: [4Fe-4S] cluster
  Evidence for the pathway: by sequence model
Step 2 of 4: 3-isopropylmalate dehydratase small subunit, gene leuD (BruAb2_0349), UniProt Q579A4, EC 4.2.1.33
  (2R,3S)-3-isopropylmalate = (2S)-2-isopropylmalate [RHEA:32287]
  Evidence for the pathway: by sequence model
Step 3 of 4: 3-isopropylmalate dehydrogenase, gene leuB (BruAb2_0342), UniProt Q579B1, EC 1.1.1.85
  (2R,3S)-3-isopropylmalate + NAD(+) = 4-methyl-2-oxopentanoate + CO2 + NADH [RHEA:32271]
  Cofactors: Mg(2+), Mn(2+)
  Location: Cytoplasm
  Function: Catalyzes the oxidation of 3-carboxy-2-hydroxy-4-methylpentanoate (3-isopropylmalate) to 3-carboxy-4-methyl-2-oxopentanoate. The product decarboxylates to 4-methyl-2 oxopentanoate.
  Evidence for the pathway: by sequence model
